# OPRD1
Type: protein
Organism: Homo sapiens
Identifier: P41143
Protein name: Delta-type opioid receptor

Curated causal relations that act on it:
- 2-[[2-[[2-[[2-[[2-amino-3-(4-hydroxyphenyl)-1-oxopropyl]amino]-1-oxoethyl]amino]-1-oxoethyl]amino]-1-oxo-3-phenylpropyl]amino]-4-methylpentanoic acid (chemical) up-regulates the activity of OPRD1 by chemical activation.
  Evidence (PMID 9686407; Cricetulus griseus, CHO cell): Accordingly, for the OTDP, the binding affinity and activity of a large number of opiate compounds have been tested at μ-, δ-, and κ-opiate receptors. Binding studies were originally conducted in guinea pig brain membranes, and subsequent studies have been carried out in CHO cells transfected with human receptors. Table 7 shows a biochemical method for determining activity and potency of opioid compounds, stimulation of [35S]GTPγS binding in membranes from cells transfected with human μ, δ, or κ receptors.
- ADL-5859 (chemical) up-regulates OPRD1 by chemical activation.
  Evidence (Other; Homo sapiens; Selleck)
- DPDPE (chemical) up-regulates the activity of OPRD1 by chemical activation.
  Evidence (PMID 9686407; Cricetulus griseus, CHO cell): Accordingly, for the OTDP, the binding affinity and activity of a large number of opiate compounds have been tested at μ-, δ-, and κ-opiate receptors. Binding studies were originally conducted in guinea pig brain membranes, and subsequent studies have been carried out in CHO cells transfected with human receptors. Table 7 shows a biochemical method for determining activity and potency of opioid compounds, stimulation of [35S]GTPγS binding in membranes from cells transfected with human μ, δ, or κ receptors.
- Deltorphin B (chemical) up-regulates the activity of OPRD1 by chemical activation.
  Evidence (PMID 9686407; Cricetulus griseus, CHO cell): Accordingly, for the OTDP, the binding affinity and activity of a large number of opiate compounds have been tested at μ-, δ-, and κ-opiate receptors. Binding studies were originally conducted in guinea pig brain membranes, and subsequent studies have been carried out in CHO cells transfected with human receptors. Table 7 shows a biochemical method for determining activity and potency of opioid compounds, stimulation of [35S]GTPγS binding in membranes from cells transfected with human μ, δ, or κ receptors.
- Dihydromorphine (chemical) up-regulates the activity of OPRD1 by chemical activation.
  Evidence (PMID 9686407; Cricetulus griseus, CHO cell): Accordingly, for the OTDP, the binding affinity and activity of a large number of opiate compounds have been tested at μ-, δ-, and κ-opiate receptors. Binding studies were originally conducted in guinea pig brain membranes, and subsequent studies have been carried out in CHO cells transfected with human receptors. Table 7 shows a biochemical method for determining activity and potency of opioid compounds, stimulation of [35S]GTPγS binding in membranes from cells transfected with human μ, δ, or κ receptors.
- Diprenorphine (chemical) up-regulates the activity of OPRD1 by chemical activation.
  Evidence (PMID 9686407; Cricetulus griseus, CHO cell): Accordingly, for the OTDP, the binding affinity and activity of a large number of opiate compounds have been tested at μ-, δ-, and κ-opiate receptors. Binding studies were originally conducted in guinea pig brain membranes, and subsequent studies have been carried out in CHO cells transfected with human receptors. Table 7 shows a biochemical method for determining activity and potency of opioid compounds, stimulation of [35S]GTPγS binding in membranes from cells transfected with human μ, δ, or κ receptors.
- Dynorphin A (small molecule) up-regulates the activity of OPRD1 by chemical activation.
  Evidence (PMID 9686407; Cricetulus griseus, CHO cell): Accordingly, for the OTDP, the binding affinity and activity of a large number of opiate compounds have been tested at μ-, δ-, and κ-opiate receptors. Binding studies were originally conducted in guinea pig brain membranes, and subsequent studies have been carried out in CHO cells transfected with human receptors. Table 7 shows a biochemical method for determining activity and potency of opioid compounds, stimulation of [35S]GTPγS binding in membranes from cells transfected with human μ, δ, or κ receptors.
- Dynorphin B (chemical) up-regulates the activity of OPRD1 by chemical activation.
  Evidence (PMID 9686407; Cricetulus griseus, CHO cell): Accordingly, for the OTDP, the binding affinity and activity of a large number of opiate compounds have been tested at μ-, δ-, and κ-opiate receptors. Binding studies were originally conducted in guinea pig brain membranes, and subsequent studies have been carried out in CHO cells transfected with human receptors. Table 7 shows a biochemical method for determining activity and potency of opioid compounds, stimulation of [35S]GTPγS binding in membranes from cells transfected with human μ, δ, or κ receptors.
- Ethylketocyclazocine (chemical) up-regulates the activity of OPRD1 by chemical activation.
  Evidence (PMID 9686407; Cricetulus griseus, CHO cell): Accordingly, for the OTDP, the binding affinity and activity of a large number of opiate compounds have been tested at μ-, δ-, and κ-opiate receptors. Binding studies were originally conducted in guinea pig brain membranes, and subsequent studies have been carried out in CHO cells transfected with human receptors. Table 7 shows a biochemical method for determining activity and potency of opioid compounds, stimulation of [35S]GTPγS binding in membranes from cells transfected with human μ, δ, or κ receptors.
- MET-enkephalin (small molecule) up-regulates the activity of OPRD1 by chemical activation.
  Evidence (PMID 31160049; Homo sapiens, HEK-293A cell; Ligand-GPCR dataset): Here we systematically quantified ligand-induced interactions between 148 GPCRs and all 11 unique G alpha subunit C-termini. For each receptor, we probed chimeric G alpha subunit activation via a transforming growth factor-alpha (TGF alpha) shedding response in HEK293 cells lacking endogenous Gq/11- and G12/13- signaling.   We defined positive coupling if any member of the subfamily scored LogRAi ≥ -1 and negative coupling if all of the members scored LogRAi < -1 (Figure 3A-B). ROC analysis gives AUC = 0.78 (Figure S4A) when considering high-confidence known coupling data and suggested a threshold of LogRAi ≥ -1.0 for defining true couplings.   The score associated to this interaction has a LogRAi ≥ -1.0.
- Nalmefene (chemical) up-regulates the activity of OPRD1 by chemical activation.
  Evidence (PMID 9686407; Cricetulus griseus, CHO cell): Accordingly, for the OTDP, the binding affinity and activity of a large number of opiate compounds have been tested at μ-, δ-, and κ-opiate receptors. Binding studies were originally conducted in guinea pig brain membranes, and subsequent studies have been carried out in CHO cells transfected with human receptors. Table 7 shows a biochemical method for determining activity and potency of opioid compounds, stimulation of [35S]GTPγS binding in membranes from cells transfected with human μ, δ, or κ receptors.
- Nalorphine (chemical) up-regulates the activity of OPRD1 by chemical activation.
  Evidence (PMID 9686407; Cricetulus griseus, CHO cell): Accordingly, for the OTDP, the binding affinity and activity of a large number of opiate compounds have been tested at μ-, δ-, and κ-opiate receptors. Binding studies were originally conducted in guinea pig brain membranes, and subsequent studies have been carried out in CHO cells transfected with human receptors. Table 7 shows a biochemical method for determining activity and potency of opioid compounds, stimulation of [35S]GTPγS binding in membranes from cells transfected with human μ, δ, or κ receptors.
- Normorphine (chemical) up-regulates the activity of OPRD1 by chemical activation.
  Evidence (PMID 9686407; Cricetulus griseus, CHO cell): Accordingly, for the OTDP, the binding affinity and activity of a large number of opiate compounds have been tested at μ-, δ-, and κ-opiate receptors. Binding studies were originally conducted in guinea pig brain membranes, and subsequent studies have been carried out in CHO cells transfected with human receptors. Table 7 shows a biochemical method for determining activity and potency of opioid compounds, stimulation of [35S]GTPγS binding in membranes from cells transfected with human μ, δ, or κ receptors.
- PDYN (Proenkephalin-B) up-regulates the activity of OPRD1 by chemical activation.
  Evidence (PMID 9686407; Cricetulus griseus, CHO cell): Accordingly, for the OTDP, the binding affinity and activity of a large number of opiate compounds have been tested at μ-, δ-, and κ-opiate receptors. Binding studies were originally conducted in guinea pig brain membranes, and subsequent studies have been carried out in CHO cells transfected with human receptors. Table 7 shows a biochemical method for determining activity and potency of opioid compounds, stimulation of [35S]GTPγS binding in membranes from cells transfected with human μ, δ, or κ receptors.
- POMC (Pro-opiomelanocortin) up-regulates the activity of OPRD1 by chemical activation.
  Evidence (PMID 9686407; Cricetulus griseus, CHO cell): Accordingly, for the OTDP, the binding affinity and activity of a large number of opiate compounds have been tested at μ-, δ-, and κ-opiate receptors. Binding studies were originally conducted in guinea pig brain membranes, and subsequent studies have been carried out in CHO cells transfected with human receptors. Table 7 shows a biochemical method for determining activity and potency of opioid compounds, stimulation of [35S]GTPγS binding in membranes from cells transfected with human μ, δ, or κ receptors.
- bremazocine (chemical) up-regulates the activity of OPRD1 by chemical activation.
  Evidence (PMID 9686407; Cricetulus griseus, CHO cell): Accordingly, for the OTDP, the binding affinity and activity of a large number of opiate compounds have been tested at μ-, δ-, and κ-opiate receptors. Binding studies were originally conducted in guinea pig brain membranes, and subsequent studies have been carried out in CHO cells transfected with human receptors. Table 7 shows a biochemical method for determining activity and potency of opioid compounds, stimulation of [35S]GTPγS binding in membranes from cells transfected with human μ, δ, or κ receptors.
- etorphine (chemical) up-regulates the activity of OPRD1 by chemical activation.
  Evidence (PMID 9686407; Cricetulus griseus, CHO cell): Accordingly, for the OTDP, the binding affinity and activity of a large number of opiate compounds have been tested at μ-, δ-, and κ-opiate receptors. Binding studies were originally conducted in guinea pig brain membranes, and subsequent studies have been carried out in CHO cells transfected with human receptors. Table 7 shows a biochemical method for determining activity and potency of opioid compounds, stimulation of [35S]GTPγS binding in membranes from cells transfected with human μ, δ, or κ receptors.
- fentanyl (chemical) up-regulates the activity of OPRD1 by chemical activation.
  Evidence (PMID 9686407; Cricetulus griseus): Accordingly, for the OTDP, the binding affinity and activity of a large number of opiate compounds have been tested at μ-, δ-, and κ-opiate receptors. Binding studies were originally conducted in guinea pig brain membranes, and subsequent studies have been carried out in CHO cells transfected with human receptors. Table 7 shows a biochemical method for determining activity and potency of opioid compounds, stimulation of [35S]GTPγS binding in membranes from cells transfected with human μ, δ, or κ receptors.
- hydromorphone (chemical) up-regulates the activity of OPRD1 by chemical activation.
  Evidence (PMID 19282177; Cricetulus longicaudatus, CHO cell): A series of novel high affinity opioid receptor ligands have been made whereby the phenolic-OH group of nalbuphine, naltrexone methiodide, 6-desoxonaltrexone, hydromorphone and naltrindole was replaced by a carboxamido group and the furan ring was opened to the corresponding 4-OH derivatives. These furan ring "open" derivatives display very high affinity for μ and κ receptors and much less affinity for δ.
- levomethadone (chemical) up-regulates the activity of OPRD1 by chemical activation.
  Evidence (PMID 9686407; Cricetulus griseus, CHO cell): Accordingly, for the OTDP, the binding affinity and activity of a large number of opiate compounds have been tested at μ-, δ-, and κ-opiate receptors. Binding studies were originally conducted in guinea pig brain membranes, and subsequent studies have been carried out in CHO cells transfected with human receptors. Table 7 shows a biochemical method for determining activity and potency of opioid compounds, stimulation of [35S]GTPγS binding in membranes from cells transfected with human μ, δ, or κ receptors.
- morphine (chemical) up-regulates the activity of OPRD1 by chemical activation.
  Evidence (PMID 9686407; Cricetulus griseus, CHO cell): Accordingly, for the OTDP, the binding affinity and activity of a large number of opiate compounds have been tested at μ-, δ-, and κ-opiate receptors. Binding studies were originally conducted in guinea pig brain membranes, and subsequent studies have been carried out in CHO cells transfected with human receptors. Table 7 shows a biochemical method for determining activity and potency of opioid compounds, stimulation of [35S]GTPγS binding in membranes from cells transfected with human μ, δ, or κ receptors.
- nalbuphine (chemical) up-regulates the activity of OPRD1 by chemical activation.
  Evidence (PMID 19282177; Cricetulus longicaudatus, CHO cell): A series of novel high affinity opioid receptor ligands have been made whereby the phenolic-OH group of nalbuphine, naltrexone methiodide, 6-desoxonaltrexone, hydromorphone and naltrindole was replaced by a carboxamido group and the furan ring was opened to the corresponding 4-OH derivatives. These furan ring "open" derivatives display very high affinity for μ and κ receptors and much less affinity for δ.
- pentazocine (chemical) up-regulates the activity of OPRD1 by chemical activation.
  Evidence (PMID 9686407; Cricetulus griseus, CHO cell): Accordingly, for the OTDP, the binding affinity and activity of a large number of opiate compounds have been tested at μ-, δ-, and κ-opiate receptors. Binding studies were originally conducted in guinea pig brain membranes, and subsequent studies have been carried out in CHO cells transfected with human receptors. Table 7 shows a biochemical method for determining activity and potency of opioid compounds, stimulation of [35S]GTPγS binding in membranes from cells transfected with human μ, δ, or κ receptors.
- (4R,4aS,7aR,12bS)-3-(cyclopropylmethyl)-4a,9-dihydroxy-6-(phenylmethylene)-1,2,4,5,7a,13-hexahydro-4,12-methanobenzofuro[3,2-e]isoquinoline-7-one (chemical) down-regulates the activity of OPRD1 by chemical inhibition.
  Evidence (PMID 9686407; Cricetulus griseus, CHO cell): Accordingly, for the OTDP, the binding affinity and activity of a large number of opiate compounds have been tested at μ-, δ-, and κ-opiate receptors. Binding studies were originally conducted in guinea pig brain membranes, and subsequent studies have been carried out in CHO cells transfected with human receptors. Table 7 shows a biochemical method for determining activity and potency of opioid compounds, stimulation of [35S]GTPγS binding in membranes from cells transfected with human μ, δ, or κ receptors.
- Naltriben (chemical) down-regulates the activity of OPRD1 by chemical inhibition.
  Evidence (PMID 9686407; Cricetulus griseus, CHO cell): Accordingly, for the OTDP, the binding affinity and activity of a large number of opiate compounds have been tested at μ-, δ-, and κ-opiate receptors. Binding studies were originally conducted in guinea pig brain membranes, and subsequent studies have been carried out in CHO cells transfected with human receptors. Table 7 shows a biochemical method for determining activity and potency of opioid compounds, stimulation of [35S]GTPγS binding in membranes from cells transfected with human μ, δ, or κ receptors.
- Naltrindole (chemical) down-regulates the activity of OPRD1 by chemical inhibition.
  Evidence (PMID 9686407; Cricetulus griseus, CHO cell): Accordingly, for the OTDP, the binding affinity and activity of a large number of opiate compounds have been tested at μ-, δ-, and κ-opiate receptors. Binding studies were originally conducted in guinea pig brain membranes, and subsequent studies have been carried out in CHO cells transfected with human receptors. Table 7 shows a biochemical method for determining activity and potency of opioid compounds, stimulation of [35S]GTPγS binding in membranes from cells transfected with human μ, δ, or κ receptors.
- Norbinaltorphimine (chemical) down-regulates the activity of OPRD1 by chemical inhibition.
  Evidence (PMID 9686407; Cricetulus griseus, CHO cell): Accordingly, for the OTDP, the binding affinity and activity of a large number of opiate compounds have been tested at μ-, δ-, and κ-opiate receptors. Binding studies were originally conducted in guinea pig brain membranes, and subsequent studies have been carried out in CHO cells transfected with human receptors. Table 7 shows a biochemical method for determining activity and potency of opioid compounds, stimulation of [35S]GTPγS binding in membranes from cells transfected with human μ, δ, or κ receptors.
- PPBP (Platelet basic protein) down-regulates the activity of OPRD1 by chemical inhibition.
  Evidence (PMID 9686407; Cricetulus griseus, CHO cell): Accordingly, for the OTDP, the binding affinity and activity of a large number of opiate compounds have been tested at μ-, δ-, and κ-opiate receptors. Binding studies were originally conducted in guinea pig brain membranes, and subsequent studies have been carried out in CHO cells transfected with human receptors. Table 7 shows a biochemical method for determining activity and potency of opioid compounds, stimulation of [35S]GTPγS binding in membranes from cells transfected with human μ, δ, or κ receptors.
- Quadazocine (chemical) down-regulates the activity of OPRD1 by chemical inhibition.
  Evidence (PMID 9686407; Cricetulus griseus, CHO cell): Accordingly, for the OTDP, the binding affinity and activity of a large number of opiate compounds have been tested at μ-, δ-, and κ-opiate receptors. Binding studies were originally conducted in guinea pig brain membranes, and subsequent studies have been carried out in CHO cells transfected with human receptors. Table 7 shows a biochemical method for determining activity and potency of opioid compounds, stimulation of [35S]GTPγS binding in membranes from cells transfected with human μ, δ, or κ receptors.
- alvimopan (chemical) down-regulates the activity of OPRD1 by chemical inhibition.
  Evidence (PMID 18313920; in vitro): A series of N-substituted trans-3,4-dimethyl-4-(3-hydroxyphenyl)piperidines, l opioid receptor antagonists, analogs of alvimopan, were prepared using solid phase methodology. This study led to the identification of a highly selective l opioid receptor antagonist, which interacts selectively with l peripheral receptors.
- beta-Funaltrexamine (chemical) down-regulates the activity of OPRD1 by chemical inhibition.
  Evidence (PMID 9686407; Cricetulus griseus, CHO cell): Accordingly, for the OTDP, the binding affinity and activity of a large number of opiate compounds have been tested at μ-, δ-, and κ-opiate receptors. Binding studies were originally conducted in guinea pig brain membranes, and subsequent studies have been carried out in CHO cells transfected with human receptors. Table 7 shows a biochemical method for determining activity and potency of opioid compounds, stimulation of [35S]GTPγS binding in membranes from cells transfected with human μ, δ, or κ receptors.
- methylnaltrexone (chemical) down-regulates the activity of OPRD1 by chemical inhibition.
  Evidence (PMID 19282177; Cricetulus longicaudatus, CHO cell): A series of novel high affinity opioid receptor ligands have been made whereby the phenolic-OH group of nalbuphine, naltrexone methiodide, 6-desoxonaltrexone, hydromorphone and naltrindole was replaced by a carboxamido group and the furan ring was opened to the corresponding 4-OH derivatives. These furan ring "open" derivatives display very high affinity for μ and κ receptors and much less affinity for δ.
- naloxone (chemical) down-regulates the activity of OPRD1 by chemical inhibition.
  Evidence (PMID 9686407; Cricetulus griseus, CHO cell): Accordingly, for the OTDP, the binding affinity and activity of a large number of opiate compounds have been tested at μ-, δ-, and κ-opiate receptors. Binding studies were originally conducted in guinea pig brain membranes, and subsequent studies have been carried out in CHO cells transfected with human receptors. Table 7 shows a biochemical method for determining activity and potency of opioid compounds, stimulation of [35S]GTPγS binding in membranes from cells transfected with human μ, δ, or κ receptors.
- naltrexone (chemical) down-regulates the activity of OPRD1 by chemical inhibition.
  Evidence (PMID 9686407; Cricetulus griseus, CHO cell): Accordingly, for the OTDP, the binding affinity and activity of a large number of opiate compounds have been tested at μ-, δ-, and κ-opiate receptors. Binding studies were originally conducted in guinea pig brain membranes, and subsequent studies have been carried out in CHO cells transfected with human receptors. Table 7 shows a biochemical method for determining activity and potency of opioid compounds, stimulation of [35S]GTPγS binding in membranes from cells transfected with human μ, δ, or κ receptors.
- GRK2 (G protein-coupled receptor kinase 2) down-regulates the activity of OPRD1 by phosphorylation at Ser363 (RVTACTPsDGPGGGA), Thr358 (ATARERVtACTPSDG).
  Evidence (PMID 11040053; Homo sapiens, HEK-293 cell): Taken together, we have demonstrated that agonist-induced opioid receptor phosphorylation occurs exclusively at two phosphate acceptor sites (T358 and S363) of GRK2 at the DOR carboxyl terminus.
  Evidence (PMID 11040053; Homo sapiens, HEK-293 cell): GRK2 strongly enhanced agonist-stimulated phosphorylation of the wild-type DOR (WT), but Delta15 or mutant DOR (T358A/T361A/S363G) failed to show any detectable phosphorylation under these conditions. agonist-induced opioid receptor phosphorylation occurs exclusively at two phosphate acceptor sites (T358 and S363) of GRK2 at the DOR carboxyl terminus. GRKs are important mediators in agonist-induced opioid receptor phosphorylation and desensitization.
- PRKCA (Protein kinase C alpha type) acts, with unknown effect, on OPRD1 by phosphorylation at Ser344 (CGRPDPSsFSRAREA).
  Evidence (PMID 11085981; Homo sapiens, HEK-293 cell): In the current study, we identified a PKC-mediated phosphorylation site in the delta-opioid receptor (DOR) and demonstrated that activation of PKC by stimulation of other types of GPCR or increase in intracellular Ca2+concentration in HEK 293 cells induces heterologous phosphorylation of DOR. Our results further established that DOR phosphorylation at Ser-344 by PKC results in internalization of DOR in HEK 293 cells through a beta-arrestin- and clathrin-mediated mechanism.
- PRKCD (Protein kinase C delta type) acts, with unknown effect, on OPRD1 by phosphorylation at Ser344 (CGRPDPSsFSRAREA).
  Evidence (PMID 11085981; Homo sapiens): In the current study, we identified a PKC-mediated phosphorylation site in the delta-opioid receptor (DOR) and demonstrated that activation of PKC by stimulation of other types of GPCR or increase in intracellular Ca2+concentration in HEK 293 cells induces heterologous phosphorylation of DOR. Our results further established that DOR phosphorylation at Ser-344 by PKC results in internalization of DOR in HEK 293 cells through a beta-arrestin- and clathrin-mediated mechanism.
- PRKCE (Protein kinase C epsilon type) acts, with unknown effect, on OPRD1 by phosphorylation at Ser344 (CGRPDPSsFSRAREA).
  Evidence (PMID 11085981; Homo sapiens, HEK-293 cell): In the current study, we identified a PKC-mediated phosphorylation site in the delta-opioid receptor (DOR) and demonstrated that activation of PKC by stimulation of other types of GPCR or increase in intracellular Ca2+concentration in HEK 293 cells induces heterologous phosphorylation of DOR. Our results further established that DOR phosphorylation at Ser-344 by PKC results in internalization of DOR in HEK 293 cells through a beta-arrestin- and clathrin-mediated mechanism.